Candidate Homo sapiens genes, from OCR of the figure and alias matching: FGFR1, KEAP1, STAT3, PTEN, MTOR

Caption: The role of ROS in regulating immune cells. (a) Tumor cells: IFN-γ signaling downregulates the expression of xCT, thereby decreasing the synthesis of GSH. TGF-β signaling activates NADPH oxidase to increase ROS production. Oxidative damage ultimately leads to cancer cell death and induces ICD, resulting in significant production of tumor neoantigens. In addition, ROS can promote the expression of FGFR1 to activate the Akt signaling pathway, contributing to a significant increase in PD-L1 protein. (b) MDSCs: ROS generated by NOX2 induce a conformational change in Keap1 that releases nuclear factor erythroid 2-related factor 2 (Nrf2). The activation of Nrf2 leads to the increased expression of GSH-transmitting PPP, and, subsequently, increased glutathione can affect MDSCs differentiation. (c) The stimulation of TCR induces the release of intracellular calcium ions to activate OXPHOS. ROS generated through OXPHOS then activate NF-kB and induce IL-2 expression, leading to enhanced T-cell proliferation. (d) DCs: ROS can affect antigen processing by regulating pH and inhibiting Cts (performing proteolytic activity at a specified pH), thereby affecting the binding of antigens to MHC molecules. (e) B cells: ROS participates in BCR signaling pathways, including PKC/NF-κB and PI3KA/mTOR.
Paper: Oxidative Stress in Cancer Immunotherapy: Molecular Mechanisms and Potential Applications. Ruolan Liu, et al. Antioxidants (Basel). 2022 May;11(5):853. PMC9137834, F4
Pathway figure: Oxidative Stress in Cancer Immunotherapy: Molecular Mechanisms and Potential Applications
